MNXR111688: 3-fluorobenzoate,NADH:oxygen oxidoreductase (1,2-hydroxylating)

Reaction: NADH (MNXM10) + H(+) (MNXM1) + 3-fluorobenzoic acid (MNXM6797) + O2 (MNXM735438) = 5-Fluorocyclohexadiene-cis,cis-1,2-diol-1-carboxylate (MNXM739487) + NAD(+) (MNXM8)
Mass and charge balanced.
Compounds:
- NADH (MNXM10; chebi:57945), C21H27N7O14P2, charge -2, SMILES NC(=O)C1=CN([C@@H]2O[C@H](COP(=O)([O-])OP(=O)([O-])OC[C@H]3O[C@@H](N4C=NC5=C4N=CN=C5N)[C@H](O)[C@@H]3O)[C@@H](O)[C@H]2O)C=CC1
- H(+) (MNXM1; mnx:PROTON), H, charge 1, SMILES [H+]
- 3-fluorobenzoic acid (MNXM6797; chebi:20021), C7H5FO2, charge 0, SMILES O=C(O)C1=CC(F)=CC=C1
- O2 (MNXM735438; chebi:15379), O2, charge 0, SMILES O=O
- 5-Fluorocyclohexadiene-cis,cis-1,2-diol-1-carboxylate (MNXM739487; chebi:80521), C7H7FO4, charge 0, SMILES O=C(O)[C@]1(O)C=C(F)C=C[C@H]1O
- NAD(+) (MNXM8; chebi:57540), C21H26N7O14P2, charge -1, SMILES NC(=O)C1=CC=C[N+]([C@@H]2O[C@H](COP(=O)([O-])OP(=O)([O-])OC[C@H]3O[C@@H](N4C=NC5=C4N=CN=C5N)[C@H](O)[C@@H]3O)[C@@H](O)[C@H]2O)=C1
EC numbers: 1.14.12.10 (benzoate 1,2-dioxygenase)

The same reaction in each source database:
- KEGG R08109 (3-fluorobenzoate,NADH:oxygen oxidoreductase (1,2-hydroxylating)): 3-Fluorobenzoate + NADH + H+ + Oxygen <=> 5-Fluorocyclohexadiene-cis,cis-1,2-diol-1-carboxylate + NAD+
- ModelSEED rxn07897 (3-fluorobenzoate,NADH:oxygen oxidoreductase (1,2-hydroxylating); R08109): NADH + O2 + H+ + 3-Fluorobenzoate = NAD + 5-Fluorocyclohexadiene-cis,cis-1,2-diol-1-carboxylate
